TRAF6: innate immunity interactions
Curated in InnateDB. Organism: Homo sapiens.

IRAK2 physically associates with TRAF6 (physical association). Split renilla luciferase complementation, epithelial cell, embryonic kidney cell line, PMID 24973222
SASH1 physically associates with TRAF6 (physical association). coimmunoprecipitation, epithelial cell, embryonic kidney cell line, PMID 23776175
TRAF6 physically associates with SASH1 (physical association). anti bait coimmunoprecipitation, epithelial cell, embryonic kidney cell line, PMID 23776175